MNXR175583: MYRISTOYLACYLTRAN-RXN.c

Reaction: O-(S-tetradecanoylpantetheine-4'-phosphoryl)-L-serine residue + alpha-Kdo-(2->4)-alpha-Kdo-(2->6)-(dodecanoyl)-lipid IVA (E. coli) = alpha-Kdo-(2->4)-alpha-Kdo-(2->6)-lipid A (E. coli) + ACP
Not balanced or not checked.
Compounds:
- O-(S-tetradecanoylpantetheine-4'-phosphoryl)-L-serine residue (MNXM728549; chebi:78477), C28H51N3O9PS*2, charge -1, SMILES [*]N[C@@H](COP(=O)([O-])OCC(C)(C)[C@@H](O)C(=O)NCCC(=O)NCCSC(=O)CCCCCCCCCCCCC)C([*])=O
- alpha-Kdo-(2->4)-alpha-Kdo-(2->6)-(dodecanoyl)-lipid IVA (E. coli) (MNXM731017; chebi:61524), C96H170N2O38P2, charge -6, SMILES CCCCCCCCCCCC(=O)O[C@H](CCCCCCCCCCC)CC(=O)N[C@H]1[C@H](OC[C@H]2O[C@H](OP(=O)([O-])[O-])[C@H](NC(=O)C[C@H](O)CCCCCCCCCCC)[C@@H](OC(=O)C[C@H](O)CCCCCCCCCCC)[C@@H]2O)O[C@H](CO[C@]2(C(=O)[O-])C[C@@H](O[C@]3(C(=O)[O-])C[C@@H](O)[C@@H](O)[C@@H]([C@H](O)CO)O3)[C@@H](O)[C@@H]([C@H](O)CO)O2)[C@@H](OP(=O)([O-])[O-])[C@@H]1OC(=O)C[C@H](O)CCCCCCCCCCC
- alpha-Kdo-(2->4)-alpha-Kdo-(2->6)-lipid A (E. coli) (MNXM730505; chebi:58540), C110H196N2O39P2, charge -6, SMILES CCCCCCCCCCCCCC(=O)O[C@H](CCCCCCCCCCC)CC(=O)O[C@@H]1[C@@H](NC(=O)C[C@@H](CCCCCCCCCCC)OC(=O)CCCCCCCCCCC)[C@H](OC[C@H]2O[C@H](OP(=O)([O-])[O-])[C@H](NC(=O)C[C@H](O)CCCCCCCCCCC)[C@@H](OC(=O)C[C@H](O)CCCCCCCCCCC)[C@@H]2O)O[C@H](CO[C@]2(C(=O)[O-])C[C@@H](O[C@]3(C(=O)[O-])C[C@@H](O)[C@@H](O)[C@@H]([C@H](O)CO)O3)[C@@H](O)[C@@H]([C@H](O)CO)O2)[C@H]1OP(=O)([O-])[O-]
- ACP (MNXM740696; seedM:cpd11493)
EC numbers: 2.3.1.-; 2.3.1.243 (acyl-Kdo2-lipid IVA acyltransferase)

The same reaction in each source database:
- ModelSEED rxn20223 (MYRISTOYLACYLTRAN-RXN.c): Lauroyl-KDO2-lipid IV(A) + Myristoyl-ACPs = kdo2-lipid a + ACP
- ModelSEED rxn20224 (MYRISTOYLACYLTRAN-RXN.p): Lauroyl-KDO2-lipid IV(A) + Myristoyl-ACPs = kdo2-lipid a + ACP
